Biotin biosynthesis in Mycobacterium tuberculosis (strain ATCC 25618 / H37Rv)

Class: Cofactor biosynthesis

Member: 8-amino-7-oxononanoate synthase 1, gene bioF1 (Rv1569), UniProt P9WQ87, EC 2.3.1.47
  6-carboxyhexanoyl-[ACP] + L-alanine + H(+) = (8S)-8-amino-7-oxononanoate + holo-[ACP] + CO2 [RHEA:42288] PMID:16769720
  Cofactors: pyridoxal 5'-phosphate
  Regulation: Inhibited by D-alanine and D-7-keto-8-amino-pelargonic acid.

Sub-pathway: 7,8-diaminononanoate from 8-amino-7-oxononanoate (SAM route)
Step 1 of 1: Adenosylmethionine-8-amino-7-oxononanoate aminotransferase, gene bioA (Rv1568), UniProt P9WQ81, EC 2.6.1.62
  (8S)-8-amino-7-oxononanoate + S-adenosyl-L-methionine = S-adenosyl-4-methylsulfanyl-2-oxobutanoate + (7R,8S)-7,8-diammoniononanoate [RHEA:16861] PMID:16984394, PMID:20565114
  Cofactors: pyridoxal 5'-phosphate
  Regulation: Competitively inhibited by KAPA at concentrations above 10 uM and by amiclenomycin.
  Location: Cytoplasm
  Function: Catalyzes the reversible transfer of the alpha-amino group from S-adenosyl-L-methionine (SAM) to 7-keto-8-aminopelargonic acid (KAPA) to form 7,8-diaminopelargonic acid (DAPA). It is the only aminotransferase known to utilize SAM as an amino donor (PubMed:16984394, PubMed:20565114). Can also use sinefungin but not S-adenosylhomocysteine as substrate (PubMed:20565114).
  Evidence for the pathway: by sequence model

Sub-pathway: biotin from 7,8-diaminononanoate
Step 1 of 2: Dethiobiotin synthetase BioD, gene bioD (Rv1570), UniProt P9WPQ5, EC 6.3.3.3
  (7R,8S)-7,8-diammoniononanoate + CO2 + ATP = (4R,5S)-dethiobiotin + ADP + phosphate + 3 H(+) [RHEA:15805]
  Cofactors: Mg(2+)
  Regulation: Inhibited by ADP.
  Location: Cytoplasm
  Evidence for the pathway: by sequence model
Step 2 of 2: Biotin synthase, gene bioB (Rv1589), UniProt P9WPQ7, EC 2.8.1.6
  (4R,5S)-dethiobiotin + (sulfur carrier)-SH + 2 reduced [2Fe-2S]-[ferredoxin] + 2 S-adenosyl-L-methionine = (sulfur carrier)-H + biotin + 2 5'-deoxyadenosine + 2 L-methionine + 2 oxidized [2Fe-2S]-[ferredoxin] [RHEA:22060] PMID:27156617, PMID:38755122
  Cofactors: [4Fe-4S] cluster, [2Fe-2S] cluster
  Regulation: Requires the biotin synthase auxiliary protein BsaP for activity (PubMed:38755122). Inhibited by acidomycin (PubMed:38755122). Competitively inhibited by 5'-deoxyadenosine (dAH), S-(5'-adenosyl)-L-cysteine (AdoCy) and S-(5'-adenosyl)-L-homocysteine (AdoHcy) (PubMed:27156617).
  Evidence for the pathway: by sequence model
